Automatic matches of the figure's words to Homo sapiens gene names (unchecked): BCL2, CASP6, CASP5, CASP12, CASP3, CASP4, CASP7, CASP2, CASP1, CASP14, CASP8, CASP10, CASP9

Caption: Intrinsic cell death pathway that occurs as a result of Bax-like proteins mediated damage to the mitochondrial membrane.
Paper: Celecoxib and Bcl-2: emerging possibilities for anticancer drug design. Leyte L Winfield, et al. Future Med Chem. ;4(3):361-383. PMC3398981, F1
Pathway figure: Intrinsic cell death pathway that occurs as a result of Bax-like proteins mediated damage to the mitochondrial membrane
